# GNB4-PDCL complex

Organism: Homo sapiens
Source: CORUM
Cell line: HEK 293T cells
Purification: affinity chromatography technology
Reference: PMID 19376773

Subunits (2):
- GNB4 (G protein subunit beta 4): Guanine nucleotide-binding protein subunit beta-4
- PDCL (phosducin like): Phosducin-like protein

Synonyms: PDCL-GNB4 complex
Functions: regulation of G protein-coupled receptor signaling pathway
